# Carbomer 910 (USAN)
KEGG drug D03392
Also called: Polyacrylic acid

[Properties]
Formula: (C3H4O2)n

[Efficacy]
Pharmaceutic aid (emulsifying, suspending)

[Comment]
The viscosity of a neutralized 1.0 percent aqueous dispersion of Carbomer 910 is between 3,000 and 7,000 centipoises.
Polymer of 2-propenoic acid, cross-linked with allyl ethers of pentaerythritol. Molecular weight is approximately 750,000.

[Cross-references]
PubChem: 47205833
LigandBox: D03392
